Molecular mechanisms of metformin-associated lactic acidosis (MALA)
Metformin: the updated protective property in kidney disease. Qingjun Pan, et al. Aging (Albany NY). 2020 May 15;12(9):8742-8759. PMC7244070, F2

Molecular mechanisms of metformin-associated lactic acidosis (MALA). Metformin (1) inhibits mitochondrial respiratory chain complex I, reducing Krebs cycle flux and shifting metabolism toward glycolysis, increasing the pyruvate level; (2) partly inhibits gluconeogenesis through the AMPK pathway, further contributing to pyruvate accumulation and increasing the conversion of accumulated pyruvate to lactate; and (3) inhibits mGPD, blocking the G3P pathway and altering the cytoplasmic redox state, inhibiting the conversion of lactate to pyruvate, resulting in MALA. (AMPK, AMP-activated protein kinase; LKB1, liver kinase B1; G3P, glycerol-3-phosphate; DHAP, dihydroxyacetone phosphate; mGPD, mitochondrial glycerophosphate dehydrogenase; cGPD, cytosolic glycerophosphate dehydrogenase).

Automatic matches of the figure's words to Homo sapiens gene names (unchecked): PRKAA1, PRKAA2, PRKAB1, PRKAB2, PRKAG1, PRKAG2, PRKAG3, STK11, ATP8A2, APRT, MFAP1, BRCA2, FANCD2, PSEN1, EIF2B5, RTRAF
